A compound

Properties
Formula: C18H29OR

Reactions
this compound + 2 Ferrocytochrome b5 + Oxygen + 2 H+ <=> Coniferonoyl-[glycerolipid] + 2 Ferricytochrome b5 + 2 H2O (R11645, EC 1.14.19.12)
Linoleoyl-[glycerolipid] + 2 Ferrocytochrome b5 + Oxygen + 2 H+ <=> this compound + 2 Ferricytochrome b5 + 2 H2O (R12416, EC 1.14.19.25)
this compound + 2 Ferrocytochrome b5 + Oxygen + 2 H+ <=> Stearidonoyl-[glycerolipid] + 2 Ferricytochrome b5 + 2 H2O (R13058, EC 1.14.19.47)

This compound is alpha-Linolenoyl-[glycerolipid].
KEGG compound C21531
Also called: (9Z,12Z,15Z)-Octadeca-9,12,15-trienoyl-[glycerolipid]

Comment
Generic compound in reaction hierarchy

Cross-references
PubChem: 336445169
